Pathway figure: Network related to lipid metabolism in islets cultured at 23 mM glucose concentration
Paper: Apoptosis rate and transcriptional response of pancreatic islets exposed to the PPAR gamma agonist Pioglitazone. Rodrigo N Lamounier, et al. Diabetol Metab Syndr. 2013;5:1-1. PMC3598339, Figure 3
Candidate Homo sapiens genes, from OCR of the figure and alias matching: PCSK7, YWHAB, BAD, ERRFI1, HMGN1, BAX, PARD6B, BCAP31, BCL2L2, SREBF1, SFRP1, CDC42, BCL2, CYCS, PPARG, FABP4, APOA1, CYFIP1, PPARA, LIPE, PARD3, APOA2, ALDOB

Caption: Network related to lipid metabolism in islets cultured at 23 mM glucose concentration. For the explanation of the symbols and letters, see the legend to Figure . A total of 19 differentially expressed focus genes were brought into this network with a highly significantly score of 22. The node Srebf1 was identified by the pathway analysis as part of the network, and its differential gene expression was determined subsequently by qRT-PCR. The node Ywhaz was tested for being included in the pathway, but it was not Pioglitazone dependent.
